CDH18: pathway-derived functional interactions
Reactome functional interaction network. Organism: Homo sapiens.

CDH18 is acted on by [catalysis, same complex, shared input] CTNNB1.
CDH18 is functionally linked, without direction, to [same complex, shared input] ACTA1, ACTA2, ACTB, ACTBL2, ACTC1, ACTG1, ACTG2, CTNNA1, CTNNA2, CTNND1, JUP.
CDH18 is functionally linked, without direction, to [same complex] CTNNA3, CTNNAL1.
CDH18 is functionally linked, without direction, to [shared input] CDH1, CDH10, CDH11, CDH12, CDH13, CDH15, CDH16, CDH17, CDH19, CDH20, CDH22, CDH23, CDH24, CDH3, CDH4, CDH5, CDH6, CDH7, CDH8, CDH9, CDHR1, CDHR2, CELSR1, CELSR2, CELSR3, DCHS1, FAT1, FAT2, PCDH1, PCDH10, PCDH11X, PCDH11Y, PCDH12, PCDH15, PCDH20, PCDH7, PCDH8, PCDH9, PCDHA1, PCDHA10, PCDHA11, PCDHA12, PCDHA13, PCDHA2, PCDHA3, PCDHA4, PCDHA5, PCDHA6, PCDHA7, PCDHA8, PCDHA9, PCDHAC1, PCDHAC2, PCDHB1, PCDHB10, PCDHB11, PCDHB12, PCDHB13, PCDHB14, PCDHB15, PCDHB16, PCDHB2, PCDHB3, PCDHB4, PCDHB5, PCDHB6, PCDHB7, PCDHB8, PCDHGA1, PCDHGA10, PCDHGA11, PCDHGA12, PCDHGA2, PCDHGA3, PCDHGA5, PCDHGA6, PCDHGA7, PCDHGA8, PCDHGB1, PCDHGB2, PCDHGB4, PCDHGB6, PCDHGB7, PCDHGC3, PCDHGC4, PCDHGC5.